Cefpodoxime
Homo sapiens, Comparative Toxicogenomics Database, MeSH D000097623

Cefpodoxime results in increased expression of protein:
- PRL (PMID 20083845)
